Reaction: 2 NADH + O2 + N-Octanoyl-D-erythro-sphinganine <-> 2 NAD+ + 2 H2O + N-Octanoyl-D-erythro-sphingosine (SABIO-RK)
MetaNetX Reaction: MNXR131149

Rattus norvegicus: Acting on paired donors with incorporation of molecular oxygen (EC 1.14).
  NADH + N-Octanoyl-D-erythro-sphinganine + O2 => N-Octanoyl-D-erythro-sphingosine + NAD+ + H2O; pH 7.4, 37 °C; Km(NADH) 0.00012 M, concentration(N-Octanoyl-D-erythro-sphinganine) 4.5e-05 M
Rattus norvegicus: Acting on paired donors with incorporation of molecular oxygen (EC 1.14), Degs2 (Q564G3). Source: Characterization of ceramide synthesis. A dihydroceramide desaturase introduces the 4,5-trans-double bond of sphingosine at the level of dihydroceramide (PMID 9312549).
  O2 + N-Octanoyl-D-erythro-sphinganine + NADH => N-Octanoyl-D-erythro-sphingosine + H2O + NAD+; tissue liver; rate law Michaelis-Menten; pH 7.4, 37 °C; concentration(NADH) 0.02 M, Km(N-Octanoyl-D-erythro-sphinganine) 0.00034 M
  N-Octanoyl-D-erythro-sphinganine + O2 + NADH => H2O + N-Octanoyl-D-erythro-sphingosine + NAD+; tissue liver; inhibited by L-Ascorbate; concentration(N-Octanoyl-D-erythro-sphinganine) 4.5e-05 M, IC50(Ascorbate) 1e-05 M, concentration(NADH) 0.003 M
  N-Octanoyl-D-erythro-sphinganine + O2 + NADH => H2O + N-Octanoyl-D-erythro-sphingosine + NAD+; tissue liver; inhibited by Cyanide; concentration(N-Octanoyl-D-erythro-sphinganine) 4.5e-05 M, concentration(NADH) 0.003 M, IC50(CN-) 0.0001 M
  O2 + N-Octanoyl-D-erythro-sphinganine + NADH => NAD+ + N-Octanoyl-D-erythro-sphingosine + H2O; tissue liver; inhibited by Cu2+; concentration(NADH) 0.003 M, concentration(N-Octanoyl-D-erythro-sphinganine) 4.5e-05 M, IC50(Cu2+) 3.1e-05 M
  NADH + N-Octanoyl-D-erythro-sphinganine + O2 => NAD+ + H2O + N-Octanoyl-D-erythro-sphingosine; tissue liver; IC50(N-Octanoyl-D-erythro-sphingosine) 0.00014 M, concentration(NADH) 0.003 M, concentration(N-Octanoyl-D-erythro-sphinganine) 4.5e-05 M